Reaction: cytidine [side 1] + 2 Na(+) [side 1] = cytidine [side 2] + 2 Na(+) [side 2]
Mass and charge balanced. Transport between compartments.
Compounds:
- cytidine (MNXM1363925; chebi:17562), C9H13N3O5, charge 0, SMILES NC1=NC(=O)N([C@@H]2O[C@H](CO)[C@@H](O)[C@H]2O)C=C1
- Na(+) (MNXM27; chebi:29101), Na, charge 1, SMILES [Na+]

The same reaction in each source database:
- BiGG: Cytidine [cytosol] + 2 Sodium [cytosol] = Cytidine [extracellular] + 2 Sodium [extracellular]
- Rhea: cytidine(out) + 2 Na(+)(out) = cytidine(in) + 2 Na(+)(in)
- VMH: 2 Sodium [extracellular] + Cytidine [extracellular] => 2 Sodium [cytosol] + Cytidine [cytosol]

Names: Cytidine transport (1:2 Na/cytd cotransport)

Source identifiers: BiGG CYTDt5, Rhea 69903, VMH CYTDt5le
MetaNetX MNXR97046
